MYO6
Organism: Homo sapiens
Identifier: Q9UM54
Protein name: Unconventional myosin-VI

Regulation collected from pathway and interaction resources:
- IKBKE (Inhibitor of nuclear factor kappa-B kinase subunit epsilon) acts on MYO6 [PhosphoPoint, SPIKE; PMID 14743216, 17145710]
- MAP3K3 (Mitogen-activated protein kinase kinase kinase 3) acts on MYO6 [PhosphoPoint, SPIKE; PMID 14743216, 17145710]
- PAK3 (Serine/threonine-protein kinase PAK 3) activates MYO6 [HPRD, HPRD-phos, PhosphoPoint, PhosphoSite, SIGNOR, Wang, iPTMnet, phosphoELM; PMID 11517222, 20068231]
- RIPK3 (Receptor-interacting serine/threonine-protein kinase 3) acts on MYO6 [PhosphoPoint, SPIKE; PMID 14743216, 17145710]
- Signalling regulators without a cited paper, each activates MYO6: TP53 [Wang]
- AR (Androgen receptor) regulates transcription of MYO6 [HTRIdb; PMID 20610535]
- hsa-miR-143 targets the mRNA of MYO6 [miRTarBase; PMID 19843160, 20353999, 31954329, 31955010]
- hsa-miR-145 targets the mRNA of MYO6 [miRTarBase; PMID 20353999]
- Phosphorylation at Thr405 by PAK3 [HPRD, KEA, PhosphoSite, SIGNOR; PMID 11517222, 20068231]
- Binding partners, no direction known: APC [SPIKE; PMID 20936779]; ARHGEF12 [HINT, IntAct; PMID 29467281, 33961781, 35271311]; CALCOCO2 [HINT, Lit-BM-17; PMID 17635994, 26451915, 26971995, 31371777, 31744880]; CALM1 [SPIKE; PMID 15037754, 17145710]; CALM2 [HPRD, SPIKE; PMID 16169070, 15037754]; CDC42 [SPIKE; PMID 20936779]; CDH1 [BioGRID, HINT, InnateDB; PMID 23007415, 17664339]; DAB2 [BioGRID, HINT, HPRD, Lit-BM-17, SPIKE; PMID 17187061, 11906161, 11967127, 15837803, 18429820, 19805065, 31744880, 33372034, 19855435, 22323290, 16713569]; FUS [SPIKE; PMID 19558455]; GIPC1 [BioGRID, HINT, HPRD, IntAct, SPIKE; PMID 12857860, 16908842, 17353931, 26971995, 35271311, 10198040, 17145710, 17187061]; LMTK2 [HINT, Lit-BM-17; PMID 18029400, 18429820, 19855435]; LRCH3 [HINT, IntAct; PMID 29467281, 35271311]; MYO6 [BioGRID, DIP, HINT, IntAct; PMID 22992744, 18511944, 19805065, 31371777, 31744880, 33372034]; OPTN [HINT, Lit-BM-17; PMID 15837803, 19805065, 26451915, 26971995, 31371777, 20161783]; RNF11 [HPRD, SPIKE; PMID 15231748]; TAX1BP1 [HINT, Lit-BM-17; PMID 17635994, 26451915, 26971995, 29940186, 31371777]; TOM1 [HINT, Lit-BM-17; PMID 23023224, 31371777, 35271311]; TOM1L2 [HINT, IntAct, Lit-BM-17; PMID 23023224, 35271311, 37019113]; UBC [HINT, Lit-BM-17; PMID 26971995, 28190767, 29398621, 31371777, 16196087, 17550899]

Intercellular roles and location: intracellular
NetPath pathways: Epidermal growth factor receptor (EGFR)